Left side:
- 1,2-di-(9Z-octadecenoyl)-sn-glycero-3-phosphate [1,2-dioleoyl-sn-glycero-3-phosphate(2−)]: CHEBI:74546; formula C39H71O8P, charge -2; SMILES CCCCCCCC/C=C\CCCCCCCC(=O)OC[C@H](COP(=O)([O-])[O-])OC(=O)CCCCCCC/C=C\CCCCCCCC
- CTP [CTP(4−)]: CHEBI:37563; formula C9H12N3O14P3, charge -4; SMILES Nc1ccn([C@@H]2O[C@H](COP(=O)([O-])OP(=O)([O-])OP(=O)([O-])[O-])[C@@H](O)[C@H]2O)c(=O)n1
- H(+) [hydron]: CHEBI:15378; formula H, charge 1; SMILES [H+]
Right side:
- 1,2-di-(9Z-octadecenoyl)-sn-glycero-3-cytidine-5'-diphosphate [CDP-1,2-dioleoyl-sn-glycerol(2−)]: CHEBI:85356; formula C48H83N3O15P2, charge -2; SMILES CCCCCCCC/C=C\CCCCCCCC(=O)OC[C@H](COP(=O)([O-])OP(=O)([O-])OC[C@H]1O[C@@H](n2ccc(N)nc2=O)[C@H](O)[C@@H]1O)OC(=O)CCCCCCC/C=C\CCCCCCCC
- diphosphate [diphosphate(3−)]: CHEBI:33019; formula HO7P2, charge -3; SMILES O=P([O-])([O-])OP(=O)([O-])O
Reaction SMILES (left to right): CCCCCCCC/C=C\CCCCCCCC(=O)OC[C@H](COP(=O)([O-])[O-])OC(=O)CCCCCCC/C=C\CCCCCCCC.NC1=NC(=O)N([C@@H]2O[C@H](COP(=O)([O-])OP(=O)([O-])OP(=O)([O-])[O-])[C@@H](O)[C@H]2O)C=C1.[H+]>>CCCCCCCC/C=C\CCCCCCCC(=O)OC[C@H](COP(=O)([O-])OP(=O)([O-])OC[C@H]1O[C@@H](N2C=CC(N)=NC2=O)[C@H](O)[C@@H]1O)OC(=O)CCCCCCC/C=C\CCCCCCCC.O=P([O-])([O-])OP(=O)([O-])O
Status: approved, chemically balanced.

Enzymes curated in Swiss-Prot (7 proteins, 4 organisms):
- Homo sapiens (Human): CDS2, Phosphatidate cytidylyltransferase 2 (O95674; physiological direction left-to-right; experimental; PMID:25375833); CDS1, Phosphatidate cytidylyltransferase 1 (Q92903; physiological direction left-to-right; experimental; PMID:25375833)
- Bos taurus (Bovine): CDS2, Phosphatidate cytidylyltransferase 2 (A0JNC1; physiological direction left-to-right; by similarity)
- Mus musculus (Mouse): Cds1, Phosphatidate cytidylyltransferase 1 (P98191; physiological direction left-to-right; by similarity); Cds2, Phosphatidate cytidylyltransferase 2 (Q99L43; physiological direction left-to-right; by similarity)
- Rattus norvegicus (Rat): Cds1, Phosphatidate cytidylyltransferase 1 (O35052; physiological direction left-to-right; by similarity); Cds2, Phosphatidate cytidylyltransferase 2 (Q91XU8; physiological direction left-to-right; by similarity)

Literature: PMID:25375833

These participants make up RHEA:45676: 1,2-di-(9Z-octadecenoyl)-sn-glycero-3-phosphate + CTP + H(+) = 1,2-di-(9Z-octadecenoyl)-sn-glycero-3-cytidine-5'-diphosphate + diphosphate
